# transcription termination factor 1
KEGG ortholog K15225
Symbol: TTF1

## Functional classification
  KEGG Orthology (KO) > Brite Hierarchies > Protein families: genetic information processing > Transcription machinery
  Transcription machinery > Eukaryotic type > RNA polymerase I system > Other transcription-related factors > Transcription termination factors

## Genes in model organisms
  Homo sapiens (human): TTF1
  Mus musculus (house mouse): Ttf1
  Rattus norvegicus (rat): Ttf1
  Danio rerio (zebrafish): ttf1.2, ttf1.1, ttf1.6

## References
  Nemeth A et al. The chromatin remodeling complex NoRC and TTF-I cooperate in the regulation of the mammalian rRNA genes in vivo. Nucleic Acids Res 32:4091-9 (2004) doi:10.1093/nar/gkh732
